Purine metabolism in Haemonchus contortus
Subsystem of Haecon_GEMv05, a genome-scale metabolic model of Haemonchus contortus. It holds 96 reactions and 53 genes.

1. ADP phosphohydrolase (MAR03998), EC 3.6.1.5, 3.6.1.6
   ADP + H2O => AMP + H+ + Pi  (cytosol)
   Genes: V3C99_002598 or V3C99_004584 or V3C99_017760
   Evidence: PMID 11278936

2. ATP diphosphate-lyase (cyclizing (MAR04000), EC 4.6.1.1, 4.6.1.2
   ATP => cAMP + PPi  (cytosol)
   Genes: ((V3C99_000895 or V3C99_017612) and V3C99_017982) or V3C99_002110 or V3C99_002756 or V3C99_006084
   Evidence: PMID 10966920, 15659711

3. adenosine 3',5'-phosphate 5'-nucleotidohydrolase (MAR04014), EC 3.1.4.17
   cAMP + H2O => AMP + H+  (cytosol)
   Genes: V3C99_003274 or V3C99_004043 or V3C99_006014 or V3C99_013385
   Evidence: PMID 10441464, 11368177, 14604994, 17324123, 3007144

4. ATP:AMP phosphotransferase (MAR04002), EC 2.7.4.3
   2 ADP <=> AMP + ATP  (cytosol)
   Genes: V3C99_006326
   Evidence: PMID 16798851, 1969292, 211388, 6182143, 6244157

5. ATP:AMP phosphotransferase (MAR04004), EC 2.7.4.3
   2 ADP <=> AMP + ATP  (mitochondria)
   Genes: V3C99_006326
   Evidence: PMID 16798851, 1969292, 211388, 6182143, 6244157

6. adenosine 5'-monophosphate phosphohydrolase (MAR04010), EC 3.1.3.5
   AMP + H2O => adenosine + Pi  (cytosol)
   Genes: V3C99_005535 or V3C99_017395
   Evidence: PMID 1550832

7. ATP:adenosine 5'-phosphotransferase (MAR04012), EC 2.7.1.20, 2.7.1.74
   adenosine + ATP => ADP + AMP + H+  (cytosol)
   Genes: V3C99_010370
   Evidence: PMID 132087, 3030413, 6315069

8. Adenosine aminohydrolase (MAR04481), EC 3.5.4.4
   adenosine + H2O => inosine + NH3  (cytosol)
   Genes: V3C99_009733
   Evidence: PMID 15016824

9. inosine:phosphate alpha-D-ribosyltransferase (MAR04574), EC 2.4.2.1
   inosine + Pi <=> hypoxanthine + ribose-1-phosphate  (cytosol)
   Genes: V3C99_008499
   Evidence: PMID 2301, 37803

10. IMP:diphosphate phospho-D-ribosyltransferase (MAR04418), EC 2.4.2.8
   hypoxanthine + PRPP => IMP + PPi  (cytosol)
   Genes: V3C99_006030
   Evidence: PMID 16861950

11. IMP 1,2-hydrolase (decyclizing) (MAR04038), EC 3.5.4.10
   FAICAR <=> H2O + IMP  (cytosol)
   Genes: V3C99_008957
   Evidence: PMID 8567683, 9332377

12. IMP:NAD+ oxidoreductase (MAR04040), EC 1.1.1.205
   H2O + IMP + NAD+ => H+ + NADH + xanthosine-5-phosphate  (cytosol)
   Genes: V3C99_009482
   Evidence: PMID 4371273

13. Xanthosine-5'-phosphate:L-glutamine amido-ligase (AMP-forming) (MAR04046), EC 6.3.5.2
   ATP + glutamine + H2O + xanthosine-5-phosphate => AMP + glutamate + GMP + 2 H+ + PPi  (cytosol)
   Genes: V3C99_013359
   Evidence: PMID 3436958, 6260205, 8089153

14. ATP:GMP phosphotransferase (MAR04020), EC 2.7.4.8
   ADP + GDP <=> ATP + GMP  (cytosol)
   Genes: V3C99_006308
   Evidence: PMID 8663313

15. inosine-5'-phosphate:NADP+ oxidoreductase (aminating) (MAR04419), EC 1.7.1.7
   GMP + H+ + NADPH => IMP + NADP+ + NH3  (cytosol)
   Genes: V3C99_015782
   Evidence: PMID 12009299, 12669231

16. IMP:L-aspartate ligase (GDP-forming) (MAR04042), EC 6.3.4.4
   aspartate + GTP + IMP => adenylosuccinate + GDP + 2 H+ + Pi  (cytosol)
   Genes: V3C99_016005
   Evidence: PMID 1592113

17. N6-(1,2-dicarboxyethyl)AMP AMP-lyase (fumarate-forming) (MAR04412), EC 4.3.2.2
   AMP + fumarate <=> adenylosuccinate  (cytosol)
   Genes: V3C99_005682
   Evidence: PMID 1872474

18. inosine 5'-monophosphate phosphohydrolase (MAR04417), EC 3.1.3.5
   H2O + IMP => inosine + Pi  (cytosol)
   Genes: V3C99_005535 or V3C99_017395
   Evidence: PMID 11690631, 7999131

19. Insosine Kinase (MAR08975)
   ATP + inosine => ADP + H+ + IMP  (cytosol)

20. guanosine 5'-monophosphate phosphohydrolase (MAR04449), EC 3.1.3.5
   GMP + H2O => guanosine + Pi  (cytosol)
   Genes: V3C99_005535 or V3C99_017395
   Evidence: PMID 10899995

21. guanosine:phosphate alpha-D-ribosyltransferase (MAR04651), EC 2.4.2.15, 2.4.2.1
   guanosine + Pi <=> guanine + ribose-1-phosphate  (cytosol)
   Genes: V3C99_008499
   Evidence: PMID 2301, 37803

22. GMP:diphosphate 5-phospho-alpha-D-ribosyltransferase (MAR04452), EC 2.4.2.8
   guanine + PRPP => GMP + PPi  (cytosol)
   Genes: V3C99_006030
   Evidence: PMID 15178494, 17081813, 7402756

23. Guanine aminohydrolase (MAR04518), EC 3.5.4.3
   guanine + H2O => NH3 + xanthine  (cytosol)
   Genes: V3C99_008033
   Evidence: PMID 10348987, 14342518, 16742482, 4821397, 4822729, 950009

24. xanthine:NAD+ oxidoreductase (MAR04646), EC 1.17.1.4
   H2O + NAD+ + xanthine => H+ + NADH + urate  (cytosol)
   Genes: V3C99_007776
   Evidence: PMID 11246119, 12632927

25. MAR06602, EC 1.11.1.7
   H2O2 + urate <=> alloxan + 2 H+ + urea  (cytosol)
   Genes: V3C99_007942 or V3C99_015853
   Evidence: PMID 10600166

26. MAR06605
   H2O + urate radical <=> hydroxide + urate  (cytosol)
   Evidence: PMID 8325534

27. MAR06606
   ascorbate + urate radical <=> monodehydroascorbate + urate  (cytosol)
   Evidence: PMID 8325534

28. MAR06607
   H2O + urate radical <=> hydroxyl radical + urate  (cytosol)

29. urate:oxygen oxidoreductase (MAR06611), EC 1.7.3.3
   H2O + O2 + urate <=> 5-hydroxyisourate + H2O2  (cytosol)

30. MAR06610
   5-hydroxyisourate + H2O => allantoin + CO2  (cytosol)
   Evidence: PMID 8248161, 11342423

31. (S)-allantoin amidohydrolase (MAR06609), EC 3.5.2.5
   allantoin + H2O <=> allantoate + H+  (cytosol)
   Evidence: PMID 11342423, 8248161

32. MAR03167, EC 2.5.1.18
   urate => H+ + urate radical  (cytosol)
   Evidence: PMID 8325534

33. Xanthine:oxygen oxidoreductase (MAR04649), EC 1.17.3.2
   H2O + O2 + xanthine => H2O2 + urate  (cytosol)
   Genes: V3C99_007776
   Evidence: PMID 16087479, 1643670, 16756494, 18600557, 8343533

34. xanthosine:orthophosphate ribosyltransferase (MAR04663), EC 2.4.2.1
   Pi + xanthosine <=> ribose-1-phosphate + xanthine  (cytosol)
   Genes: V3C99_008499
   Evidence: PMID 2301, 37803

35. XMP:pyrophosphate phosphoribosyltransferase (MAR04664), EC 2.4.2.22
   PRPP + xanthine => PPi + xanthosine-5-phosphate  (cytosol)
   Genes: V3C99_006030

36. Xanthosine-5'-phosphate:ammonia ligase (AMP-forming) (MAR04453), EC 6.3.4.1
   ATP + NH3 + xanthosine-5-phosphate => AMP + GMP + H+ + PPi  (cytosol)
   Genes: V3C99_013359
   Evidence: PMID 6260205, 6698284, 7559506, 7706277, 8089153

37. xanthosine 5'-phosphate phosphohydrolase (MAR04705), EC 3.1.3.5
   H2O + xanthosine-5-phosphate => Pi + xanthosine  (cytosol)
   Genes: V3C99_005535 or V3C99_017395
   Evidence: PMID 11690631, 17405878, 6284244, 7999131

38. Deoxyguanosine:orthophosphate ribosyltransferase (MAR04603), EC 2.4.2.1, 2.4.2.4
   2-deoxy-D-ribose-1-phosphate + guanine <=> deoxyguanosine + Pi  (cytosol)
   Genes: V3C99_008499
   Evidence: PMID 2301, 37803

39. hypoxanthine:NAD+ oxidoreductase (MAR04519), EC 1.17.1.4
   H2O + hypoxanthine + NAD+ => H+ + NADH + xanthine  (cytosol)
   Genes: V3C99_007776
   Evidence: PMID 2713424, 8248161

40. Hypoxanthine:oxygen oxidoreductase (MAR04520), EC 1.17.3.2
   H2O + hypoxanthine + O2 => H2O2 + xanthine  (cytosol)
   Genes: V3C99_007776
   Evidence: PMID 11993848, 1643670, 3010873, 8343533

41. Deoxyinosine:orthophosphate ribosyltransferase (MAR04709), EC 2.4.2.1, 2.4.2.4
   2-deoxy-D-ribose-1-phosphate + hypoxanthine <=> deoxyinosine + Pi  (cytosol)
   Genes: V3C99_008499
   Evidence: PMID 2301, 37803

42. Adenosine Kinase (MAR07754)
   adenosine + GTP => AMP + GDP + H+  (cytosol)
   Evidence: PMID 16816105, 17403938

43. Adenosine Kinase (MAR07803)
   adenosine + dGTP => AMP + dGDP + H+  (cytosol)
   Evidence: PMID 16816105, 17403938

44. dGTP:pyruvate 2-O-phosphotransferase (MAR04573), EC 2.7.1.40
   dGDP + H+ + PEP => dGTP + pyruvate  (cytosol)
   Genes: V3C99_004969 or V3C99_004970 or V3C99_004974
   Evidence: PMID 1009117, 7154942

45. ATP:dGDP phosphotransferase (MAR04570), EC 2.7.4.6
   ADP + dGTP <=> ATP + dGDP  (cytosol)
   Genes: V3C99_003714 or V3C99_006384
   Evidence: PMID 11768308, 2546816, 2832402

46. ATP:dGMP phosphotransferase (MAR05353), EC 2.7.4.8
   ADP + dGDP <=> ATP + dGMP  (cytosol)
   Genes: V3C99_006308
   Evidence: PMID 164875, 211390, 3024975, 4307347, 5552394

47. 2'-deoxyguanosine 5'-monophosphate phosphohydrolase (MAR04602), EC 3.1.3.5
   dGMP + H2O => deoxyguanosine + Pi  (cytosol)
   Genes: V3C99_005535 or V3C99_017395
   Evidence: PMID 11690631, 17405878, 6284244, 7999131

48. adenosine 5'-monophosphate phosphohydrolase (MAR04081), EC 3.1.3.5
   AMP + H2O => adenosine + Pi  (extracellular)
   Genes: V3C99_005535 or V3C99_017395
   Evidence: PMID 1550832

49. Adenosine aminohydrolase (MAR04482), EC 3.5.4.4
   adenosine + H2O => inosine + NH3  (extracellular)
   Genes: V3C99_009733
   Evidence: PMID 15016824

50. adenosine 5'-monophosphate phosphohydrolase (MAR04082), EC 3.1.3.5
   AMP + H2O => adenosine + Pi  (mitochondria)
   Genes: V3C99_005535 or V3C99_017395
   Evidence: PMID 1550832

51. GTP diphosphate-lyase (cyclizing (MAR04022), EC 4.6.1.1, 4.6.1.2
   GTP => cGMP + PPi  (cytosol)
   Genes: ((V3C99_000895 or V3C99_017612) and V3C99_017982) or V3C99_002110 or V3C99_002756 or V3C99_006084
   Evidence: PMID 11952099

52. Guanosine 3',5'-cyclic phosphate 5'-nucleotidohydrolase (MAR04048), EC 3.1.4.17, 3.1.4.35
   cGMP + H2O => GMP + H+  (cytosol)
   Genes: V3C99_003274 or V3C99_004043 or V3C99_006014 or V3C99_013385
   Evidence: PMID 14604994

53. AMP aminohydrolase (MAR04080), EC 3.5.4.17, 3.5.4.6
   AMP + H2O => IMP + NH3  (cytosol)
   Genes: V3C99_014882
   Evidence: PMID 12482028, 7034783

54. AMP:diphosphate phospho-D-ribosyltransferase (MAR04085), EC 2.4.2.7
   adenine + PRPP => AMP + PPi  (cytosol)
   Genes: V3C99_005082
   Evidence: PMID 6778226, 692402

55. AMP:diphosphate phospho-D-ribosyltransferase (MAR04086), EC 2.4.2.7
   adenine + PRPP => AMP + PPi  (extracellular)
   Genes: V3C99_005082
   Evidence: PMID 6778226, 692402

56. GDP phosphohydrolase (MAR04134), EC 3.6.1.5, 3.6.1.6, 3.6.1.42
   GDP + H2O => GMP + H+ + Pi  (extracellular)
   Genes: V3C99_002598 or V3C99_004584 or V3C99_017760
   Evidence: PMID 8529670

57. guanosine 5'-monophosphate phosphohydrolase (MAR04450), EC 3.1.3.5
   GMP + H2O => guanosine + Pi  (extracellular)
   Genes: V3C99_005535 or V3C99_017395
   Evidence: PMID 10899995

58. ATP:GMP phosphotransferase (MAR04135), EC 2.7.4.8
   ADP + GDP <=> ATP + GMP  (mitochondria)
   Genes: V3C99_006308
   Evidence: PMID 8663313

59. ATP:guanosine 5'-phosphotransferase (MAR04451), EC 2.7.1.73
   ADP + GMP + H+ => ATP + guanosine  (mitochondria)

60. GTP diphosphohydrolase (diphosphate-forming) (MAR04168), EC 3.6.1.19, 3.6.1.8
   GTP + H2O => GMP + H+ + PPi  (cytosol)
   Genes: V3C99_002302
   Evidence: PMID 11278832, 4310599

61. GTP:pyruvate 2-O-phosphotransferase (MAR04171), EC 2.7.1.40
   GDP + H+ + PEP => GTP + pyruvate  (cytosol)
   Genes: V3C99_004969 or V3C99_004970 or V3C99_004974
   Evidence: PMID 1009117, 7154942

62. 5-phosphoribosylamine:diphosphate phospho-alpha-D-ribosyltransferase (glutamate-amidating) (MAR04406), EC 2.4.2.14
   glutamine + H2O + PRPP => 5-phosphoribosylamine + glutamate + PPi  (cytosol)
   Genes: V3C99_001939
   Evidence: PMID 447621, 8380692

63. 5-Phospho-D-ribosylamine:glycine ligase (ADP-forming) (MAR04799), EC 6.3.4.13
   5-phosphoribosylamine + ATP + glycine => ADP + GAR + H+ + Pi  (cytosol)
   Genes: V3C99_008702
   Evidence: PMID 8299947

64. 2'-deoxyadenosine 5'-triphosphate:oxydized-thioredoxin 2'-oxidoreductase (MAR04611), EC 1.17.4.1
   ATP + thioredoxin => dATP + H2O + oxidized thioredoxin  (cytosol)
   Genes: (V3C99_000041 and V3C99_001910 and V3C99_014447) or (V3C99_000041 and V3C99_001910)
   Evidence: PMID 6121703, 8074691

65. ATP:dADP phosphotransferase (MAR04044), EC 2.7.4.6
   ADP + dATP <=> ATP + dADP  (cytosol)
   Genes: V3C99_003714 or V3C99_006384
   Evidence: PMID 11768308

66. dATP:pyruvate 2-O-phosphotransferase (MAR04421), EC 2.7.1.40
   dADP + H+ + PEP => dATP + pyruvate  (cytosol)
   Genes: V3C99_004969 or V3C99_004970 or V3C99_004974
   Evidence: PMID 1009117, 7154942

67. ATP:dAMP phosphotransferase (MAR04480), EC 2.7.4.11, 2.7.4.3
   ADP + dADP <=> ATP + dAMP  (cytosol)
   Genes: V3C99_006326 or V3C99_011767 or V3C99_013637
   Evidence: PMID 11768308

68. 2'-deoxyadenosine 5'-monophosphate phosphohydrolase (MAR04632), EC 3.1.3.5
   dAMP + H2O => deoxyadenosine + Pi  (cytosol)
   Genes: V3C99_005535 or V3C99_017395
   Evidence: PMID 11690631, 17405878, 6284244, 7999131

69. deoxyadenosine aminohydrolase (MAR04694), EC 3.5.4.4
   deoxyadenosine + H2O => deoxyinosine + NH3  (cytosol)
   Genes: V3C99_009733
   Evidence: PMID 12381379, 4625871, 9388

70. Deoxyadenosine:orthophosphate ribosyltransferase (MAR04695), EC 2.4.2.1, 2.4.2.4
   2-deoxy-D-ribose-1-phosphate + adenine <=> deoxyadenosine + Pi  (cytosol)
   Genes: V3C99_008499
   Evidence: PMID 2301, 37803

71. 2'-deoxyadenosine 5'-diphosphate:oxidized-thioredoxin 2'-oxidoreductase (MAR04612), EC 1.17.4.1
   ADP + thioredoxin => dADP + H2O + oxidized thioredoxin  (cytosol)
   Genes: (V3C99_000041 and V3C99_001910 and V3C99_014447) or (V3C99_000041 and V3C99_001910)
   Evidence: PMID 6121703, 8074691

72. 2'-deoxyguanosine 5'-triphosphate:oxydized-thioredoxin 2'-oxidoreductase (MAR04614), EC 1.17.4.1
   GTP + thioredoxin => dGTP + H2O + oxidized thioredoxin  (cytosol)
   Genes: (V3C99_000041 and V3C99_001910 and V3C99_014447) or (V3C99_000041 and V3C99_001910)
   Evidence: PMID 6121703, 8074691

73. 2'-deoxyguanosine 5'-diphosphate:oxidized-thioredoxin 2'-oxidoreductase (MAR04615), EC 1.17.4.1
   GDP + thioredoxin => dGDP + H2O + oxidized thioredoxin  (cytosol)
   Genes: (V3C99_000041 and V3C99_001910 and V3C99_014447) or (V3C99_000041 and V3C99_001910)
   Evidence: PMID 6121703, 8074691

74. 2'-deoxyuridine 5'-triphosphate:oxydized-thioredoxin 2'-oxidoreductase (MAR04617), EC 1.17.4.1
   CTP + thioredoxin => dCTP + H2O + oxidized thioredoxin  (cytosol)
   Genes: (V3C99_000041 and V3C99_001910 and V3C99_014447) or (V3C99_000041 and V3C99_001910)
   Evidence: PMID 6121703, 8074691

75. 2'-deoxyuridine 5'-triphosphate:oxydized-thioredoxin 2'-oxidoreductase (MAR04618), EC 1.17.4.1
   thioredoxin + UTP => dUTP + H2O + oxidized thioredoxin  (cytosol)
   Genes: (V3C99_000041 and V3C99_001910 and V3C99_014447) or (V3C99_000041 and V3C99_001910)
   Evidence: PMID 6121703, 8074691

76. 2'-deoxycytidine diphosphate:oxidized-thioredoxin 2'-oxidoreductase (MAR04619), EC 1.17.4.1
   CDP + thioredoxin => dCDP + H2O + oxidized thioredoxin  (cytosol)
   Genes: (V3C99_000041 and V3C99_001910 and V3C99_014447) or (V3C99_000041 and V3C99_001910)
   Evidence: PMID 6121703, 8074691

77. 2'-deoxyuridine 5'-diphosphate:oxidized-thioredoxin 2'-oxidoreductase (MAR04621), EC 1.17.4.1
   thioredoxin + UDP => dUDP + H2O + oxidized thioredoxin  (cytosol)
   Genes: (V3C99_000041 and V3C99_001910 and V3C99_014447) or (V3C99_000041 and V3C99_001910)
   Evidence: PMID 6121703, 8074691

78. 1-(5-phospho-D-ribosyl)-5-amino-4-imidazolecarboxylate carboxy-lyase (MAR04804), EC 4.1.1.21
   5-phosphoribosyl-4-carboxy-5-aminoimidazole + H+ <=> AIR + CO2  (cytosol)
   Genes: V3C99_011381
   Evidence: PMID 4772278

79. 5'-Phosphoribosylformylglycinamide:L-glutamine amido-ligase (ADP-forming) (MAR04808), EC 6.3.5.3
   ATP + glutamine + H2O + N-formyl-GAR => 5-phosphoribosylformylglycinamidine + ADP + glutamate + H+ + Pi  (cytosol)
   Genes: V3C99_000006
   Evidence: PMID 6722784

80. 2-(Formamido)-N1-(5-phosphoribosyl)acetamidine cyclo-ligase (ADP-forming) (MAR04802), EC 6.3.3.1
   5-phosphoribosylformylglycinamidine + ATP => ADP + AIR + 2 H+ + Pi  (cytosol)
   Genes: V3C99_008702
   Evidence: PMID 4084560

81. 1-(5-Phosphoribosyl)-5-amino-4-carboxyimidazole:L-aspartate ligase (ADP-forming) (MAR04810), EC 6.3.2.6
   5-phosphoribosyl-4-carboxy-5-aminoimidazole + aspartate + ATP => ADP + H+ + Pi + SAICAR  (cytosol)
   Genes: V3C99_011381
   Evidence: PMID 17224163

82. 1-(5'-Phosphoribosyl)-5-amino-4-(N-succinocarboxamide)-imidazole AMP-lyase (MAR04812), EC 4.3.2.2
   AICAR + fumarate <=> SAICAR  (cytosol)
   Genes: V3C99_005682
   Evidence: PMID 1872474

83. 10-Formyltetrahydrofolate:5'-phosphoribosyl-5-amino-4-imidazolecarboxamide formyltransferase (MAR04814), EC 2.1.2.3
   10-formyl-THF + AICAR <=> FAICAR + THF  (cytosol)
   Genes: V3C99_008957
   Evidence: PMID 11381136

84. GTP:uridine 5'-phosphotransferase (MAR05301), EC 2.7.1.48
   GTP + uridine => GDP + H+ + UMP  (cytosol)
   Genes: V3C99_009409 or V3C99_015901 or V3C99_015902

85. MAR06603, EC 1.11.1.7
   H2O2 + urate <=> alloxan + 2 H+ + urea  (extracellular)
   Genes: V3C99_007942 or V3C99_015853
   Evidence: PMID 10600166

86. ADP-ribose ribophosphohydrolase (MAR07144), EC 3.6.1.13, 3.6.1.53
   ADP-ribose + H2O => AMP + 2 H+ + ribose-5-phosphate  (cytosol)
   Genes: V3C99_017371

87. Hypoxanthine:oxygen oxidoreductase (MAR08755), EC 1.17.3.2
   FAD + H2O + hypoxanthine => FADH2 + xanthine  (peroxisome)
   Genes: V3C99_007776

88. xanthine:NAD+ oxidoreductase (MAR04648), EC 1.17.1.4
   H2O + NAD+ + xanthine => H+ + NADH + urate  (peroxisome)
   Genes: V3C99_007776
   Evidence: PMID 11246119, 12632927

89. Xanthine:oxygen oxidoreductase (MAR04650), EC 1.17.3.2
   FAD + H2O + xanthine => FADH2 + urate  (peroxisome)
   Genes: V3C99_007776
   Evidence: PMID 16087479, 1643670, 16756494, 18600557, 8343533

90. Adenine aminohydrolase (MAR09797)
   adenine + H2O => hypoxanthine + NH3  (cytosol)

91. ATP:GDP phosphotransferase (MAR04016), EC 2.7.4.6
   ADP + GTP <=> ATP + GDP  (cytosol)
   Genes: V3C99_003714 or V3C99_006384
   Evidence: PMID 11768308

92. ATP:GDP phosphotransferase (MAR04018), EC 2.7.4.6
   ADP + GTP <=> ATP + GDP  (mitochondria)
   Genes: V3C99_003714 or V3C99_006384
   Evidence: PMID 11768308

93. ATP:IDP phosphotransferase (MAR04291), EC 2.7.4.6
   ADP + ITP <=> ATP + IDP  (cytosol)
   Genes: V3C99_003714 or V3C99_006384
   Evidence: PMID 11768308

94. ATP:dADP phosphotransferase (MAR04420), EC 2.7.4.6
   ADP + dATP => ATP + dADP  (mitochondria)
   Genes: V3C99_003714 or V3C99_006384
   Evidence: PMID 11768308

95. ATP:dGDP phosphotransferase (MAR04572), EC 2.7.4.6
   ADP + dGTP => ATP + dGDP  (mitochondria)
   Genes: V3C99_003714 or V3C99_006384
   Evidence: PMID 11768308, 2546816, 2832402

96. 3'-Nucleotidase (AMP), Lysosomal (MAR00046), EC 3.1.3.2
   H2O + 3-Adenosine Monophosphate => adenosine + Pi  (lysosome)
   Genes: V3C99_006985

Genes: V3C99_002598, V3C99_004584, V3C99_017760, V3C99_000895, V3C99_017612, V3C99_017982, V3C99_002110, V3C99_002756, V3C99_006084, V3C99_006326, V3C99_005535, V3C99_017395, V3C99_010370, V3C99_003274, V3C99_004043, V3C99_006014, V3C99_013385, V3C99_006308, V3C99_008957, V3C99_009482, V3C99_016005, V3C99_013359, V3C99_014882, V3C99_005082, V3C99_002302, V3C99_004969, V3C99_004970, V3C99_004974, V3C99_001939, V3C99_005682, V3C99_006030, V3C99_015782, V3C99_011767, V3C99_013637, V3C99_009733, V3C99_008033, V3C99_007776, V3C99_008499, V3C99_000041, V3C99_001910, V3C99_014447, V3C99_008702, V3C99_011381, V3C99_000006, V3C99_009409, V3C99_015901, V3C99_015902, V3C99_007942, V3C99_015853, V3C99_017371, V3C99_003714, V3C99_006384, V3C99_006985